Pathway figure: M6A is involved in the development of brown adipose tissue and the browning process of white adipose tissue
Paper: N6-methyladenosine (m6A) methylation in adipose tissue: role, regulation, and therapeutic potential. Quan Liu, et al. Cell Mol Life Sci. 2026 Dec;83(1). PMC13237288, F3
Possible Homo sapiens genes, matched automatically to the figure's text: FTO, UCP1, WTAP, PRDM16, METTL3, KLF9, IGFBP2, YTHDF1, YTHDC1, ARIH2, BMP8B, PTGES, YTHDF2, YTHDF3, METTL14, MGA, TTL

Caption: M6A is involved in the development of brown adipose tissue and the browning process of white adipose tissue. m6A RNA methylation orchestrates key processes in brown adipose tissue (BAT) development and white adipose tissue (WAT) browning. During BAT development, METTL3-mediated m6A modification regulates the expression of core thermogenic genes (e.g., Prdm16, Ppargc1a, Ucp1). PPARγ protein stability is maintained by YTHDC1, which directly binds to PPARγ and protects it from ubiquitin-mediated degradation, and YTHDC1 exerts a non-canonical function in this process. Prostaglandin receptor 3 (EP3) signaling enhances brown adipogenesis by stabilizing WTAP to promote Zfp410 mRNA methylation. In the context of WAT browning, METTL3 promotes beige adipocyte formation by stabilizing Klf9 mRNA to induce UCP1 expression and by enhancing the stability of glycolytic gene transcripts (e.g., Hk2) via IGFBP2 recognition. Conversely, FTO deficiency elevates Hif1a m6A, enhancing its YTHDC2-dependent translation and subsequent activation of thermogenic gene programs. Besides, the rs1421085 (T-to-C) variant at the FTO gene locus enhances the thermogenic capacity of BAT. Additional regulatory layers include YTHDF1-mediated translational promotion of Bmp8b mRNA and exercise-induced β-hydroxybutyrate, which enhances m6A-dependent CREBBP translation via upregulating m6A modification in white adipose tissue, promoting transcription of key browning genes and browning. Notably, m6A exerts tissue-specific effects: in BAT, METTL14 deficiency stabilizes prostaglandin synthase mRNA, improving systemic insulin sensitivity; in WAT, however, METTL14 knockdown activates apoptotic pathways, leading to adipocyte loss and insulin resistance. Figure created with BioRender.com
